sodium arsenite (part 1 of 3)
Caenorhabditis elegans, Comparative Toxicogenomics Database, MeSH C017947

Sodium arsenite results in increased expression of mRNA:
- C17H12.6, C32H11.3, C32H11.4, C55A6.6, cbl-1, cdr-4, clec-143, clec-163, clec-2, clec-3, clec-9, comt-3, dod-17, dod-24, F44E5.4, F55G11.2, F56D5.3, ftn-1, gst-12, gst-16, gst-20, gst-30, gst-38, gst-4, gst-5, gst-7, H20E11.2, hsp-16.1, hsp-16.2, hsp-16.41, hsp-16.48, hsp-70, msra-1, mul-1, nit-1, nspe-1, numr-1, nxnr-1, pycr-4, sdz-8, T19D12.3, ugt-13, W06H8.2, ZK742.4 (PMID 23894281)
- dhs-8, gcs-1 (PMID 25204677)
- abts-1 (PMID 20423156)
- aip-1 (PMID 11525245)

Sodium arsenite results in increased sumoylation of protein:
- acly-1, C14H10.3, C39D10.8, cyp-25A2, D2023.4, dad-1, daf-41, ddb-1, dlc-1, edc-4, emc-3, fipr-21, gei-17, glna-1, gspd-1, lfi-1, lgmn-1, mpst-6, nep-17, oig-2, pbs-3, pbs-7, pod-1, spg-7, T24H7.2, taap-1, tba-4, twf-2, ugt-23, W03F8.4, Y53C12A.3, Y54G11A.7 (PMID 29348603)

Sodium arsenite results in increased activity of protein:
- ctl-2 (PMID 23534459)
- skn-1 (PMID 23555279)

Sodium arsenite results in increased expression of protein:
- gcs-1 (PMID 25204677)
- gst-4 (PMID 28915354)

Sodium arsenite affects the localization of protein:
- daf-16 (PMID 25048913)

Sodium arsenite results in increased phosphorylation of protein:
- pmk-1 (PMID 25204677)

Interactions in context:
- ABCC1 protein results in decreased susceptibility to sodium arsenite (PMID 8947035)
- ABTS-1 protein results in decreased susceptibility to sodium arsenite (PMID 20423156)
- sodium arsenite promotes the reaction [ABTS-1 protein mutant form results in increased susceptibility to Aldicarb] (PMID 20423156)
- sodium arsenite promotes the reaction [ABTS-1 protein mutant form results in increased susceptibility to Levamisole] (PMID 20423156)
- [sodium arsenite results in increased abundance of arsenite] which results in decreased expression of ABU-11 mRNA (PMID 23534459)
- [sodium arsenite results in increased abundance of arsenite] which results in decreased expression of ABU-13 mRNA (PMID 23534459)
- [sodium arsenite results in increased abundance of arsenite] which results in decreased expression of ABU-14 mRNA (PMID 23534459)
- [sodium arsenite results in increased abundance of arsenite] which results in decreased expression of ABU-8 mRNA (PMID 23534459)
- [sodium arsenite results in increased abundance of arsenite] which results in decreased expression of ACE-3 mRNA (PMID 23534459)
- [sodium arsenite results in increased abundance of arsenite] which results in decreased expression of AGMO-1 mRNA (PMID 23534459)
- AIP-1 protein results in decreased susceptibility to sodium arsenite (PMID 11525245)
- AMPD-1 mRNA promotes the reaction [sodium arsenite results in increased expression of GCS-1 protein] (PMID 25204677)
- APB-3 mRNA promotes the reaction [sodium arsenite affects the expression of GST-7 mRNA] (PMID 25204677)
- APB-3 mRNA promotes the reaction [sodium arsenite results in increased expression of GCS-1 mRNA] (PMID 25204677)
- APB-3 mRNA promotes the reaction [sodium arsenite results in increased expression of GCS-1 protein] (PMID 25204677)
- [SKN-1 protein co-treated with sodium arsenite] results in increased expression of AQP-11 mRNA (PMID 19575768)
- [sodium arsenite results in increased abundance of arsenite] which results in decreased expression of ASM-3 mRNA (PMID 23534459)
- [SKN-1 protein co-treated with sodium arsenite] results in increased expression of ATF-4 mRNA (PMID 19575768)
- [sodium arsenite results in increased abundance of arsenite] which results in increased expression of B0205.12 mRNA (PMID 23534459)
- [sodium arsenite results in increased abundance of arsenite] which results in increased expression of B0285.3 mRNA (PMID 23534459)
- [sodium arsenite results in increased abundance of arsenite] which results in increased expression of B0513.4 mRNA (PMID 23534459)
- [SKN-1 protein co-treated with sodium arsenite] results in increased expression of BAS-1 mRNA (PMID 19575768)
- [sodium arsenite results in increased abundance of arsenite] which results in decreased expression of BCL-11 mRNA (PMID 23534459)
- [sodium arsenite results in increased abundance of arsenite] which results in decreased expression of BUS-19 mRNA (PMID 23534459)
- [sodium arsenite results in increased abundance of arsenite] which results in decreased expression of BUS-5 mRNA (PMID 23534459)
- [sodium arsenite results in increased abundance of arsenite] which results in decreased expression of BUS-8B mRNA (PMID 23534459)
- [sodium arsenite results in increased abundance of arsenite] which results in decreased expression of C01G10.6 mRNA (PMID 23534459)
- [sodium arsenite results in increased abundance of arsenite] which results in increased expression of C08F8.9 mRNA (PMID 23534459)
- [sodium arsenite results in increased abundance of arsenite] which results in decreased expression of C10F3.7 mRNA (PMID 23534459)
- [sodium arsenite results in increased abundance of arsenite] which results in increased expression of C10G8.4 mRNA (PMID 23534459)
- [sodium arsenite results in increased abundance of arsenite] which results in increased expression of C14B9.10 mRNA (PMID 23534459)
- [sodium arsenite results in increased abundance of arsenite] which results in increased expression of C14F11.7 mRNA (PMID 23534459)
- C17G10.1 mRNA promotes the reaction [sodium arsenite results in increased expression of GCS-1 protein] (PMID 25204677)
- [sodium arsenite results in increased abundance of arsenite] which results in decreased expression of C18H7.1 mRNA (PMID 23534459)
- [sodium arsenite results in increased abundance of arsenite] which results in increased expression of C24H11.5 mRNA (PMID 23534459)
- C28H8.3 mRNA promotes the reaction [sodium arsenite results in increased expression of GCS-1 protein] (PMID 25204677)
- [sodium arsenite results in increased abundance of arsenite] which results in decreased expression of C34H4.5 mRNA (PMID 23534459)
- [sodium arsenite results in increased abundance of arsenite] which results in increased expression of C35C5.9 mRNA (PMID 23534459)
- C44B9.2 mRNA promotes the reaction [sodium arsenite results in increased expression of GCS-1 protein] (PMID 25204677)
- [sodium arsenite results in increased abundance of arsenite] which results in decreased expression of C45B2.2 mRNA (PMID 23534459)
- [sodium arsenite results in increased abundance of arsenite] which results in decreased expression of C46A5.4 mRNA (PMID 23534459)
- [sodium arsenite results in increased abundance of arsenite] which results in decreased expression of C49F8.3 mRNA (PMID 23534459)
- [sodium arsenite results in increased abundance of arsenite] which results in increased expression of C53H9.3 mRNA (PMID 23534459)
- CAND-1 mRNA affects the susceptibility to sodium arsenite (PMID 25204677)
- CAND-1 mRNA promotes the reaction [sodium arsenite results in increased expression of GCS-1 mRNA] (PMID 25204677)
- CAND-1 mRNA promotes the reaction [sodium arsenite results in increased expression of GCS-1 protein] (PMID 25204677)
- Butylated Hydroxyanisole inhibits the reaction [sodium arsenite results in increased activity of CAT protein] (PMID 23534459)
- [SKN-1 protein co-treated with sodium arsenite] results in increased expression of CAT-4 mRNA (PMID 19575768)
- [SKN-1 protein co-treated with sodium arsenite] results in increased expression of CDR-1 mRNA (PMID 19575768)
- CFIM-2 mRNA promotes the reaction [sodium arsenite results in increased expression of GCS-1 protein] (PMID 25204677)
- [sodium arsenite results in increased abundance of arsenite] which results in decreased expression of CHA-1 mRNA (PMID 23534459)
- [sodium arsenite results in increased abundance of arsenite] which results in decreased expression of CHS-2 mRNA (PMID 23534459)
- [sodium arsenite results in increased abundance of arsenite] which results in decreased expression of CHT-5 mRNA (PMID 23534459)
- [sodium arsenite results in increased abundance of arsenite] which results in decreased expression of CLA-1 mRNA (PMID 23534459)
- [sodium arsenite results in increased abundance of arsenite] which results in decreased expression of CLEC-165 mRNA (PMID 23534459)
- [sodium arsenite results in increased abundance of arsenite] which results in decreased expression of CLEC-170 mRNA (PMID 23534459)
- [SKN-1 protein co-treated with sodium arsenite] results in increased expression of CLEC-198 mRNA (PMID 19575768)
- [sodium arsenite results in increased abundance of arsenite] which results in decreased expression of CLEC-72 mRNA (PMID 23534459)
- [sodium arsenite results in increased abundance of arsenite] which results in increased expression of CLP-1 mRNA (PMID 23534459)
- [sodium arsenite results in increased abundance of arsenite] which results in increased expression of CNC-7 mRNA (PMID 23534459)
- [sodium arsenite results in increased abundance of arsenite] which results in increased expression of CNC-8 mRNA (PMID 23534459)
- [sodium arsenite results in increased abundance of arsenite] which results in decreased expression of COL-10 mRNA (PMID 23534459)
- [sodium arsenite results in increased abundance of arsenite] which results in decreased expression of COL-104 mRNA (PMID 23534459)
- [sodium arsenite results in increased abundance of arsenite] which results in decreased expression of COL-105 mRNA (PMID 23534459)
- [sodium arsenite results in increased abundance of arsenite] which results in decreased expression of COL-107 mRNA (PMID 23534459)
- [sodium arsenite results in increased abundance of arsenite] which results in decreased expression of COL-125 mRNA (PMID 23534459)
- [sodium arsenite results in increased abundance of arsenite] which results in decreased expression of COL-130 mRNA (PMID 23534459)
- [sodium arsenite results in increased abundance of arsenite] which results in decreased expression of COL-14 mRNA (PMID 23534459)
- [sodium arsenite results in increased abundance of arsenite] which results in decreased expression of COL-144 mRNA (PMID 23534459)
- [sodium arsenite results in increased abundance of arsenite] which results in decreased expression of COL-147 mRNA (PMID 23534459)
- [sodium arsenite results in increased abundance of arsenite] which results in decreased expression of COL-165 mRNA (PMID 23534459)
- [sodium arsenite results in increased abundance of arsenite] which results in decreased expression of COL-166 mRNA (PMID 23534459)
- [sodium arsenite results in increased abundance of arsenite] which results in decreased expression of COL-167 mRNA (PMID 23534459)
- [sodium arsenite results in increased abundance of arsenite] which results in decreased expression of COL-168 mRNA (PMID 23534459)
- [sodium arsenite results in increased abundance of arsenite] which results in decreased expression of COL-169 mRNA (PMID 23534459)
- [sodium arsenite results in increased abundance of arsenite] which results in decreased expression of COL-17 mRNA (PMID 23534459)
- [sodium arsenite results in increased abundance of arsenite] which results in decreased expression of COL-172 mRNA (PMID 23534459)
- [sodium arsenite results in increased abundance of arsenite] which results in decreased expression of COL-39 mRNA (PMID 23534459)
- [sodium arsenite results in increased abundance of arsenite] which results in decreased expression of COL-41 mRNA (PMID 23534459)
- [sodium arsenite results in increased abundance of arsenite] which results in decreased expression of COL-48 mRNA (PMID 23534459)
- [sodium arsenite results in increased abundance of arsenite] which results in decreased expression of COL-65 mRNA (PMID 23534459)
- [sodium arsenite results in increased abundance of arsenite] which results in decreased expression of COL-74 mRNA (PMID 23534459)
- [sodium arsenite results in increased abundance of arsenite] which results in decreased expression of COL-77 mRNA (PMID 23534459)
- [sodium arsenite results in increased abundance of arsenite] which results in decreased expression of COL-97 mRNA (PMID 23534459)
- CSN-2 mRNA affects the reaction [sodium arsenite results in increased expression of GST-7 mRNA] (PMID 25204677)
- CSN-2 mRNA promotes the reaction [sodium arsenite promotes the reaction [PRDX-2 gene mutant form results in increased expression of GCS-1 protein]] (PMID 25204677)
- CSN-2 mRNA promotes the reaction [sodium arsenite results in increased expression of GCS-1 mRNA] (PMID 25204677)
- CSN-2 mRNA promotes the reaction [sodium arsenite results in increased expression of GCS-1 protein] (PMID 25204677)
- CSN-2 mRNA promotes the reaction [sodium arsenite results in increased expression of GST-4 protein] (PMID 25204677)
- CSN-2 mRNA results in increased susceptibility to sodium arsenite (PMID 25204677)
- CSN-4 mRNA promotes the reaction [sodium arsenite promotes the reaction [PRDX-2 gene mutant form results in increased expression of GCS-1 protein]] (PMID 25204677)
- CSN-4 mRNA results in increased susceptibility to sodium arsenite (PMID 25204677)
- CSN-5 mRNA promotes the reaction [sodium arsenite promotes the reaction [PRDX-2 gene mutant form results in increased expression of GCS-1 protein]] (PMID 25204677)
- CSN-5 mRNA promotes the reaction [sodium arsenite results in increased expression of GCS-1 protein] (PMID 25204677)
- CSN-5 mRNA results in increased susceptibility to sodium arsenite (PMID 25204677)
- [sodium arsenite results in increased abundance of arsenite] which results in decreased expression of CUT-2 mRNA (PMID 23534459)
- [sodium arsenite results in increased abundance of arsenite] which results in decreased expression of CUT-3 mRNA (PMID 23534459)
- [sodium arsenite results in increased abundance of arsenite] which results in decreased expression of CYP-13A7 mRNA (PMID 23534459)
- [SKN-1 protein co-treated with sodium arsenite] results in increased expression of CYP-14A1 mRNA (PMID 19575768)
- CYP-33D1 mRNA promotes the reaction [sodium arsenite results in increased expression of GCS-1 protein] (PMID 25204677)
- [sodium arsenite results in increased abundance of arsenite] which results in increased expression of D1054.18 mRNA (PMID 23534459)
- DAF-1 protein affects the susceptibility to [sodium arsenite results in increased abundance of arsenite] (PMID 23534459)
- [sodium arsenite results in increased abundance of arsenite] which results in decreased expression of DAF-11 mRNA (PMID 23534459)
- DAF-16 protein results in decreased susceptibility to sodium arsenite (PMID 25808059)
- [PRDX-2 protein affects the localization of and results in decreased activity of DAF-16 protein] which results in increased susceptibility to sodium arsenite (PMID 25808059)
- DAF-2 protein mutant form results in decreased susceptibility to sodium arsenite (PMID 25808059)
- [sodium arsenite results in increased abundance of arsenite] which results in decreased expression of DAF-6 mRNA (PMID 23534459)
- [SKN-1 protein co-treated with sodium arsenite] results in increased expression of DHS-23 mRNA (PMID 19575768)
- [SKN-1 protein co-treated with sodium arsenite] results in increased expression of DHS-8 mRNA (PMID 19575768)
- DNJ-22 mRNA results in decreased susceptibility to sodium arsenite (PMID 25204677)
- [SKN-1 protein co-treated with sodium arsenite] results in increased expression of DOD-17 mRNA (PMID 19575768)
- [SKN-1 protein co-treated with sodium arsenite] results in increased expression of DOD-24 mRNA (PMID 19575768)
- [sodium arsenite results in increased abundance of arsenite] which results in decreased expression of DPY-1 mRNA (PMID 23534459)
- DPY-22 mRNA promotes the reaction [sodium arsenite results in increased expression of GCS-1 mRNA] (PMID 25204677)
- DPY-22 mRNA promotes the reaction [sodium arsenite results in increased expression of GCS-1 protein] (PMID 25204677)
- [sodium arsenite results in increased abundance of arsenite] which results in decreased expression of DPY-5 mRNA (PMID 23534459)
- ELO-5 mRNA promotes the reaction [sodium arsenite results in increased expression of GCS-1 protein] (PMID 25204677)
- ELO-5 mRNA results in decreased susceptibility to sodium arsenite (PMID 25204677)
- [sodium arsenite results in increased abundance of arsenite] which results in increased expression of EMB-1 mRNA (PMID 23534459)
- [sodium arsenite results in increased abundance of arsenite] which results in decreased expression of F01G10.9 mRNA (PMID 23534459)
- [sodium arsenite results in increased abundance of arsenite] which results in decreased expression of F10D11.6 mRNA (PMID 23534459)
- [sodium arsenite results in increased abundance of arsenite] which results in increased expression of F12A10.1 mRNA (PMID 23534459)
- [sodium arsenite results in increased abundance of arsenite] which results in increased expression of F13G3.10 mRNA (PMID 23534459)
- [sodium arsenite results in increased abundance of arsenite] which results in decreased expression of F13H8.5 mRNA (PMID 23534459)
- [sodium arsenite results in increased abundance of arsenite] which results in decreased expression of F14B6.2 mRNA (PMID 23534459)
- [sodium arsenite results in increased abundance of arsenite] which results in decreased expression of F14B6.4 mRNA (PMID 23534459)
- [sodium arsenite results in increased abundance of arsenite] which results in increased expression of F15E6.4 mRNA (PMID 23534459)
- [sodium arsenite results in increased abundance of arsenite] which results in decreased expression of F20D6.10 mRNA (PMID 23534459)
- [sodium arsenite results in increased abundance of arsenite] which results in increased expression of F21C10.11 mRNA (PMID 23534459)
- F21F8.5 mRNA promotes the reaction [sodium arsenite results in increased expression of GCS-1 protein] (PMID 25204677)
- F22F7.4 mRNA inhibits the reaction [sodium arsenite results in increased expression of GCS-1 mRNA] (PMID 25204677)
- F22F7.4 mRNA promotes the reaction [sodium arsenite affects the expression of GST-7 mRNA] (PMID 25204677)
- F22F7.4 mRNA promotes the reaction [sodium arsenite results in increased expression of GCS-1 protein] (PMID 25204677)
- [sodium arsenite results in increased abundance of arsenite] which results in increased expression of F23A7.8 mRNA (PMID 23534459)
- [sodium arsenite results in increased abundance of arsenite] which results in increased expression of F23F1.10 mRNA (PMID 23534459)
- F25B3.4 mRNA promotes the reaction [sodium arsenite results in increased expression of GCS-1 protein] (PMID 25204677)
- [sodium arsenite results in increased abundance of arsenite] which results in increased expression of F25H5.8 mRNA (PMID 23534459)
- [sodium arsenite results in increased abundance of arsenite] which results in decreased expression of F30A10.2 mRNA (PMID 23534459)
- [sodium arsenite results in increased abundance of arsenite] which results in increased expression of F31E3.6 mRNA (PMID 23534459)
- [sodium arsenite results in increased abundance of arsenite] which results in decreased expression of F32D8.7 mRNA (PMID 23534459)
- [sodium arsenite results in increased abundance of arsenite] which results in decreased expression of F33D4.6 mRNA (PMID 23534459)
- [sodium arsenite results in increased abundance of arsenite] which results in increased expression of F35H10.5 mRNA (PMID 23534459)
- [sodium arsenite results in increased abundance of arsenite] which results in decreased expression of F39D8.3 mRNA (PMID 23534459)
- [sodium arsenite results in increased abundance of arsenite] which results in decreased expression of F41F3.3 mRNA (PMID 23534459)
- [sodium arsenite results in increased abundance of arsenite] which results in increased expression of F42H10.2 mRNA (PMID 23534459)
- [sodium arsenite results in increased abundance of arsenite] which results in increased expression of F53A9.1 mRNA (PMID 23534459)
- [sodium arsenite results in increased abundance of arsenite] which results in decreased expression of F53F1.4 mRNA (PMID 23534459)
- [sodium arsenite results in increased abundance of arsenite] which results in decreased expression of F53F8.4 mRNA (PMID 23534459)
- [sodium arsenite results in increased abundance of arsenite] which results in increased expression of F57C2.4 mRNA (PMID 23534459)
- F58B6.1 mRNA promotes the reaction [sodium arsenite results in increased expression of GCS-1 protein] (PMID 25204677)
- [sodium arsenite results in increased abundance of arsenite] which results in decreased expression of F59B10.3 mRNA (PMID 23534459)
- [sodium arsenite results in increased abundance of arsenite] which results in increased expression of F59B2.12 mRNA (PMID 23534459)
- [sodium arsenite results in increased abundance of arsenite] which results in increased expression of F59C12.4 mRNA (PMID 23534459)
- [sodium arsenite results in increased abundance of arsenite] which results in increased expression of F59C6.16 mRNA (PMID 23534459)
